# PPARD
Type: protein
Organism: Homo sapiens
Identifier: Q03181
Protein name: Peroxisome proliferator-activated receptor delta

Targets:
- PPARD increases the expression of CAT by transcriptional regulation (indirect). PMID 18048767
- PPARD increases the expression of SLC25A20 by transcriptional regulation (indirect). PMID 19577614
- PPARD increases the expression of SOD1 by transcriptional regulation (indirect). PMID 18048767
- PPARD increases the expression of TXN by transcriptional regulation (indirect). PMID 18048767
- PPARD represses the expression of HSD11B2 by transcriptional regulation (indirect). PMID 15591138